MNXR165893: acetyl-S-ACP:malonate ACP transferase

Reaction: acetyl-[ACP] (MNXM1091235) + malonate (MNXM730881) = acetate (MNXM26) + carboxyacetyl-[acyl-carrier protein] (MNXM731937)
Not balanced or not checked.
EC numbers: 2.3.1.187 (acetyl-S-ACP:malonate ACP transferase)

The same reaction in each source database:
- Rhea 17649: acetyl-[ACP] + malonate = malonyl-[ACP] + acetate
